nup153 (ZFIN:ZDB-GENE-030131-4581)
GO-CAM causal activity model. Organism: Danio rerio.

Annotated activities:
- nup153 acts causally upstream of or within angiogenesis [mutant phenotype: PMID 26221075]